Subunit: PTGS2
Organism: Homo sapiens

Complexes listed under this subunit:
1. Sec62p/Sec63p complex: PTGS2, SEC62, SEC63, SCN10A [Compleat; PMID 2000150]
2. PTGS2 homodimer complex: PTGS2 x2 [CORUM, PDB; PMID 10811226; PDB:5ikr, PDB:5f1a, PDB:5ikq, PDB:5f19, PDB:5ikt, PDB:5ikv, PDB:5kir]
3. HT_DM_Cluster45: PXDNL, SEC14L6, TREH, SEC14L5, XYLB, SEC14L2, MPO, TPO, EPX, LPO, PTGS2, ZDHHC17, SEC14L1, PXDN, TSR2, PRMT6, TEFM, SEC14L4, SEC14L3, MTFP1, SCN10A [Compleat; PMID 22036573]